A mathematical model

Compartments: Media (size 1); Cytosol (size 1); Nucleus (size 1); Media_Cytosol_Membrane (size 1); Cytosol_Nucleus_Membrane (size 1)

Species
- Receptor [Media_Cytosol_Membrane]: symbol receptor1
- Receptor [Media_Cytosol_Membrane]: symbol receptor2
- Signal [Media]: symbol signal1; initial false
- Signal [Media]: symbol signal2; initial false
- IKK [Cytosol]
- NF-κB [Cytosol]: symbol nfkb_cytoplasm
- IκBα [Cytosol]: symbol ikba
- NF-κB [Nucleus]: symbol nfkb_nucleus
- mRNA [Cytosol]: symbol mRNA_cytoplasm
- Protein [Cytosol]: symbol protein
- mRNA [Nucleus]: symbol mRNA_nucleus
- Gene Expression [Nucleus]: symbol gene_expression

Rules and equations
- receptor1 = signal1
- receptor2 = signal2
- IKK = receptor1 or receptor2
- nfkb_cytoplasm = not ikba
- ikba = not IKK
- nfkb_nucleus = nfkb_cytoplasm
- mRNA_cytoplasm = mRNA_nucleus
- protein = mRNA_cytoplasm
- mRNA_nucleus = gene_expression
- gene_expression = nfkb_nucleus

This is NF-kB (SBML model, repository CovertLab/NetworkPainter).



Title: NF-kB
Subject: NF-kB (nuclear factor kappa-light-chain-enhancer of activated B cells) is a protein complex that acts as a transcription factor. NF-kB is found in almost all animal cell types and is involved in cellular responses to stimuli such as stress, cytokines, free radicals, ultraviolet irradiation, oxidized LDL, and bacterial or viral antigens. NF-kB plays a key role in regulating the immune response to infection. Consistent with this role, incorrect regulation of NF-kB has been linked to cancer, inflammatory and autoimmune diseases, septic shock, viral infection, and improper immune development. NF-kB has also been implicated in processes of synaptic plasticity and memory.
References: - TD Gilmore (2006). Introduction to NF-B: players, pathways, perspectives. Oncogene. 25 (51): 6680-4. - AR Brasier (2006). The NF-B regulatory network. Cardiovasc. Toxicol. 6 (2): 111-30. - ND Perkins (2007). Integrating cell-signalling pathways with NF-B and IKK function. Nat. Rev. Mol. Cell Biol. 8 (1): 49-62.
Author: Jonathan Karr
Creator: NetworkAnalyzer
Created: Tue Mar 31 2009 07:29:48 PM